Pathway: UMP biosynthesis via salvage pathway
Organism: Clostridium botulinum (strain Hall / ATCC 3502 / NCTC 13319 / Type A)

Class: Pyrimidine metabolism

Sub-pathway: UMP from uracil
Step 1 of 1: Uracil phosphoribosyltransferase, gene upp (CBO0145), UniProt A5HY41, EC 2.4.2.9
  UMP + diphosphate = 5-phospho-alpha-D-ribose 1-diphosphate + uracil [RHEA:13017]
  Cofactors: Mg(2+)
  Regulation: Allosterically activated by GTP.
  Evidence for the pathway: by sequence model
